Organism: Bos taurus
Type: enzyme
General function: Involved in ubiquitin thiolesterase activity

Associated metabolites
Zinc

Protein: Ubiquitin isopeptidase T (gene USP5, UniProt A1L548, BMDBP01052)